Pathway figure: Schematic layout representing the protective effect of B1,4-galactosyltransferase-I (B1,4-GalT-I) in chondrocytes against tumor necrosis factor (TNF)-induced osteoarthritis via inhibition of TLR4 signaling pathway
Paper: β1,4-galactosyltransferase-I protects chondrocytes against TNF-induced apoptosis by blocking the TLR4 signaling pathway. Hairong Wang, et al. Am J Transl Res. 2019;11(7):4358-4366. PMC6684904, F6
Automatic matches of the figure's words to Homo sapiens gene names (unchecked): TNF, TLR4, CHUK, IKBKB, IKBKG, IKBKE, TBK1, RELA, SYT1, GORASP1, WNK1, IL1B

Caption: Schematic layout representing the protective effect of β1,4-galactosyltransferase-I (β1,4-GalT-I) in chondrocytes against tumor necrosis factor (TNF)-induced osteoarthritis via inhibition of TLR4 signaling pathway.
